A human disease entry

## Genes
  DMD (dystrophin)

## Pathways
  Cytoskeleton in muscle cells (hsa04820)

## Networks
  Cytoskeleton in muscle cells (nt06539)

The disease described above: Dystrophinopathies
KEGG disease H00562
Category: Nervous system disease; Musculoskeletal disease

Duchenne muscular dystrophy (DMD) is characterized by weakness of leg, pelvic and shoulder girdle muscles starting in early childhood. Becker muscular dystrophy (BMD) is a milder variant of DMD with a better prognosis, with a mean age of onset at 11 years. X-linked dilated cardiomyopathy (XLCM) is a rare disorder with rapidly progressive cardiomyopathy but almost no skeletal muscle impairment. Absence of the dystrophin protein (DMD) and reduced levels or abnormal configuration of dystrophin (BMD) leads to membrane fragility making muscle cells susceptible to damage from contraction. Secondary increase in free radicals and activation of calcium-dependent proteases are thought to further contribute to muscle degeneration.

## Subgroups
  Duchenne muscular dystrophy (DMD)
  Becker muscular dystrophy (BMD)
  X-linked dilated cardiomyopathy (XLCM)

## Classification
  Human diseases in ICD-11 classification > 08 Diseases of the nervous system > Diseases of neuromuscular junction or muscle > Primary disorders of muscles > 8C70  Muscular dystrophy
  Pathway-based classification of diseases > Cellular process > nt06539  Cytoskeleton in muscle cells

## Cross-references
  ICD-11: 8C70
  MeSH: D020388
  OMIM: 310200 300376 302045

## References
  Hermans MC et al. Hereditary muscular dystrophies and the heart. Neuromuscul Disord 20:479-92 (2010) doi:10.1016/j.nmd.2010.04.008
  Emery AE. The muscular dystrophies. Lancet 359:687-95 (2002) doi:10.1016/S0140-6736(02)07815-7
